Organism: Homo sapiens

Steps in order:

Reaction 1: Binding
Equation: DAG [plasma membrane (intrinsic to internal side of plasmamembrane)] + RasGRP [plasma membrane (extrinsic to internal side of plasma membrane)] -> PKC theta:DAG {form 3} [plasma membrane]
Where:
  DAG = diglyceride
  RasGRP: any of RASGRP1
  PKC theta:DAG {form 3} = complex of DAG, RasGRP
Evidence (PubMed): 15541651, 15221855, 12461567, 15220003
Follows, from another pathway: Phospholipase C gamma signaling ( CD4 T cell receptor signaling )
Next: step 2

Reaction 2: Gdp-gtp exchange
Equation: Ras-GDP -> Ras-GTP
Location: plasma membrane (intrinsic to internal side of plasmamembrane)
Regulated by: PKC theta:DAG {form 3} [plasma membrane]
Where:
  Ras-GDP = complex of GDP, Ras
  Ras: family of Homo sapiens KRAS, HRAS, NRAS; Caenorhabditis elegans let-60; Drosophila melanogaster Ras85D
  Ras-GTP = complex of Ras, GTP
Evidence (PubMed): 15541651, 15221855, 12461567, 15220003
Next: step 3

Reaction 3: Activation
Equation: Raf -> Raf_act
Location: plasma membrane (extrinsic to internal side of plasma membrane)
Regulated by: Ras-GTP [plasma membrane (intrinsic to internal side of plasmamembrane)]
Where:
  Raf: family of Homo sapiens RAF1, BRAF, ARAF; Caenorhabditis elegans lin-45; Drosophila melanogaster Raf
  Raf_act: family of Homo sapiens RAF1, BRAF, ARAF; Caenorhabditis elegans lin-45; Drosophila melanogaster Raf
Evidence (PubMed): 15541651, 15221855, 12461567, 15220003

Members (7): ARAF, BRAF, HRAS, KRAS, NRAS, RAF1, RASGRP1
Caenorhabditis elegans genes: let-60, lin-45
Drosophila melanogaster genes: Raf, Ras85D

Pathway: Raf activation signaling (through RasGRP) ( CD4 T cell receptor signaling )
INOH (Pathway Commons 12) MI0021839

Evidence (PubMed): 15221855